TGFB signaling pathway and its integration with other major pathways that is likely to be involved in the pathogenesis of cardiovascular diseases in elderly patients
Transforming growth factor beta signaling in adult cardiovascular diseases and repair. Thomas Doetschman, et al. Cell Tissue Res. ;347(1):203-223. PMC3328790, Fig. 1

TGFβ signaling pathway and its integration with other major pathways that is likely to be involved in the pathogenesis of cardiovascular diseases in elderly patients. The canonical TGFβ pathway involves SMADs. The non-canonical TGFβ pathways include several SMAD-independent signaling cascades such as calcium-calcineurin and MAPK pathways. The Ang II pathway can interact with TGFβ signaling through both SMAD-dependent and SMAD-independent pathways (see text for details).

Possible Homo sapiens genes, matched automatically to the figure's text: SMAD2, SMAD3, SMAD4, TGFBR2, TGFBR1, RUNX2, TGFBR3
